Compound: Indole-3-acetaldehyde oxime
KEGG compound C02937
Also called: Indole-3-acetaldoxime; 3-Indoleacetaldoxime; (E)-Indol-3-ylacetaldoxime; (Indol-3-yl)acetaldehyde oxime

[Properties]
- Formula: C10H10N2O
- Exact mass: 174.0793
- Mol weight: 174.20

[Reactions]
- Indole-3-acetaldehyde oxime <=> 3-Indoleacetonitrile + H2O (R04093, EC 4.8.1.3)
- L-Tryptophan + 2 [Reduced NADPH---hemoprotein reductase] + 2 Oxygen <=> Indole-3-acetaldehyde oxime + 2 [Oxidized NADPH---hemoprotein reductase] + CO2 + 3 H2O (R08160, EC 1.14.14.156)
- Indole-3-acetaldehyde oxime + L-Cysteine + NADPH + Oxygen + H+ <=> S-(Indolylmethylthiohydroximoyl)-L-cysteine + NADP+ + 2 H2O (R08168, EC 1.14.14.45)
- N-Hydroxyl-tryptamine <=> Indole-3-acetaldehyde oxime (R08605, EC 2.5.1.-)
- Indole-3-acetaldehyde oxime <=> Indole-3-acetaldehyde (R08606, EC 1.7.3.-)
- Indole-3-acetaldehyde oxime + NADPH + Oxygen + H+ <=> Indole-3-acetaldoxime N-oxide + NADP+ + H2O (R08607, EC 1.14.14.45, 1.14.-.-)
- N,N-Dihydroxy-L-tryptophan <=> Indole-3-acetaldehyde oxime + CO2 + H2O (R09585, EC 1.14.14.156)
- Indole-3-acetaldehyde oxime + [Reduced NADPH---hemoprotein reductase] + Glutathione + Oxygen <=> S-[(E)-N-Hydroxy(indol-3-yl)acetimidoyl]-L-glutathione + [Oxidized NADPH---hemoprotein reductase] + 2 H2O (R11734, EC 1.14.14.45)
- Indole-3-acetaldehyde oxime + [Reduced NADPH---hemoprotein reductase] + Oxygen <=> Indole-3-acetaldoxime N-oxide + [Oxidized NADPH---hemoprotein reductase] + H2O (R11735, EC 1.14.14.45)

[Pathways]
- Tryptophan metabolism (map00380)
- Glucosinolate biosynthesis (map00966)
- Metabolic pathways (map01100)
- Biosynthesis of secondary metabolites (map01110)
- 2-Oxocarboxylic acid metabolism (map01210)

[Modules]
- Glucosinolate biosynthesis, tryptophan => glucobrassicin (M00370)

[Cross-references]
- PubChem: 5856
- ChEBI: 17545
- KNApSAcK: C00000110
- NIKKAJI: J703.710D
